Fbxo2: innate immunity interactions
Curated in InnateDB. Organism: Mus musculus.

- Grin1 interacts with Fbxo2 (physical association). coimmunoprecipitation, brain, PMID 17494702
- Skp1a interacts with Fbxo2 (physical association). coimmunoprecipitation, cochlear duct, PMID 17494702; affinity chromatography technology, PMID 17494702; affinity chromatography technology, PMID 17215248